Pelargonidin 3-O-rutinoside (cpd09275) in ModelSEED biochemistry

formula C27H30O14, charge 0, mass 577.0; SMILES C[C@@H]1O[C@@H](OC[C@H]2O[C@@H](Oc3cc4c([O-])cc(O)cc4[o+]c3-c3ccc(O)cc3)[C@H](O)[C@@H](O)[C@@H]2O)[C@H](O)[C@H](O)[C@H]1O; InChIKey IFYOHQQBIKDHFT-ASZXTAQUSA-N

Synonyms: 3-{[6-O-(6-deoxy-alpha-L-mannopyranosyl)-beta-D-glucopyranosyl]oxy}-7-hydroxy-2-(4-hydroxyphenyl)chromenium-5-olate; 3-{[6-O-(alpha-L-rhamnopyranosyl)-beta-D-glucopyranosyl]oxy}-7-hydroxy-2-(4-hydroxyphenyl)chromenium-5-olate; pelargonidin-3-O-rutinoside; pelargonidin-3-O-rhamnoglucoside

KEGG C12644; MetaCyc CPD-7144; ChEBI 60048

Formed in:
- UDP-L-rhamnose + Pelargonidin 3-glucoside <=> UDP + H+ + Pelargonidin 3-O-rutinoside (rxn04617, EC 2.4.1.-)
Consumed in:
- UDP-glucose + Pelargonidin 3-O-rutinoside => UDP + H+ + Pelargonidin 3-rutinoside-5-glucopyranoside (rxn04618, EC 2.4.1.116)
- Pelargonidin 3-O-rutinoside + UDP-GLUCOSE => UDP + H+ + Pelargonidin 3-rutinoside-5-glucopyranoside (rxn24469, EC 2.4.1.116)
- UDP-glucose + Pelargonidin 3-O-rutinoside => UDP + H+ + pelargonidin 3-O-rutinoside 5-O-beta-D-glucoside (rxn49646)